The (Bacillus Phage SPP1) Portal Protein 7 (PPP7) Family (TC 1.W.7)

Transporter Classification Database family. Class 1: Channels/Pores; subclass 1.W: . Superfamily: Phage Portal Protein (PPP) Superfamily. 35 transport systems.

1.W.7.1.1  Bacillus phage SPP1 portal protein of 503 aa
  Example: PPP of Bacillus phage SPP1
  Substrates: deoxyribonucleic acid
  Protein: 6 (P54309) - Portal protein - Bacillus phage SPP1 (Bacteriophage SPP1) - Virion
  Structures: 2JES, 5A20, 5A21

1.W.7.1.2  Phage portal protein of 474 aas
  Example: PPP of Staphylococcus aureus
  Protein: WP_107240636.1 - phage portal protein - Staphylococcus aureus

1.W.7.1.3  Phage portal protein of 515 aas
  Example: PPP of Weissella cibaria
  Protein: WP_145463781.1 - phage portal protein - Weissella cibaria

1.W.7.1.4  Page portal protein of 523 aas
  Example: PPP of unclassified Lactonifactor
  Protein: WP_154257794.1 - MULTISPECIES: phage portal protein - unclassified Lactonifactor

1.W.7.1.5  Phage portal protein of 441 aa
  Example: PPP of Domibacillus antri
  Protein: WP_075398061.1 - phage portal protein - Domibacillus antri

1.W.7.2.1  Phage portal protein of 497 aas
  Example: PPP of Sphingobacterium deserti
  Protein: WP_037497514.1 - phage portal protein - Sphingobacterium deserti - 1 TMS

1.W.7.2.2  Phage portal protein of 456 aas
  Example: PPP of Apibacter mensalis
  Protein: WP_055426360.1 - phage portal protein - Apibacter mensalis

1.W.7.2.3  Portal protein of 479 aas
  Example: PPP of Flavobacterium spartansii
  Protein: WP_070907675.1 - phage portal protein - Flavobacterium spartansii

1.W.7.2.4  Phage portal protein of 506 aas
  Example: PPP of Odoribacter sp.
  Protein: WP_118774266.1 - phage portal protein - Odoribacter sp. OF09-27XD

1.W.7.2.5  Phage portal protein of 523 aa
  Example: PPP of Dehalococcoides mccartyi
  Protein: WP_015406919.1 - phage portal protein - Dehalococcoides mccartyi - 1 TMS

1.W.7.2.6  Portal protein of 470 aa
  Example: PP of Komagataeibacter xylinus
  Protein: WP_130731962.1 - portal protein - Komagataeibacter xylinus

1.W.7.2.7  Uncharacterized protein of 535 aas
  Example: UP of Chloroflexi bacterium RBG_19FT_COMBO_48_23 (subsurface metagenome)
  Protein: OGO60715.1 - hypothetical protein A2Z36_02000 - Chloroflexi bacterium RBG_19FT_COMBO_48_23 - 1 TMS

1.W.7.3.1  Phage portal protein of 473 aas
  Example: PPP of Streptomyces sp.
  Protein: WP_078530960.1 - phage portal protein - Streptomyces sp. PsTaAH-124

1.W.7.3.2  Phage portal protein of 464 aa
  Example: PPP of Cellulomonas iranensis
  Protein: WP_087507917.1 - phage portal protein - Cellulomonas iranensis

1.W.7.3.3  Phage portal protein of 480 aa
  Example: PPP of Bifidobacterium animalis
  Protein: WP_130079611.1 - phage portal protein - Bifidobacterium animalis

1.W.7.3.4  Phage portal protein of 501 aa
  Example: PPP of Sporosarcina koreensis
  Protein: WP_060210323.1 - phage portal protein - Sporosarcina koreensis - 1 TMS

1.W.7.3.5  Phage portal protein of 445 aa
  Example: PPP of Cutibacterium sp.
  Protein: WP_154562420.1 - phage portal protein - Cutibacterium sp. WCA-380-WT-3A

1.W.7.3.6  Phage portal protein of 465 aa
  Example: PPP of Microbacterium phage Teagan
  Protein: AWN04284.1 - portal protein - Microbacterium phage Teagan

1.W.7.3.7  Phage portal protein of 486 aas
  Example: PPP of Mycobacterium phage L5 (Mycobacteriophage L5)
  Protein: 14 (Q05220) - Portal protein - Mycobacterium phage L5 (Mycobacteriophage L5) - Virion

1.W.7.4.1  Putative portal protein of 435 aas
  Example: PPP of Sulfitobacter sp. HI0129
  Protein: KZZ65354.1 - hypothetical protein A3764_00400 - Sulfitobacter sp. HI0129

1.W.7.4.2  Uncharacterized protein of 558 aas
  Example: UP of Yangia sp. CCB-MM3
  Protein: ANT61922.1 - hypothetical protein AYJ57_15810 - Yangia sp. CCB-MM3

1.W.7.4.3  Site-specific integrase of 576 aa
  Example: Recombinase of Roseovarius aestuariivivens
  Protein: WP_135505732.1 - site-specific integrase - Roseovarius aestuariivivens

1.W.7.5.1  Uncharacterized protein of 460 aas
  Example: UP of Chromobacterium haemolyticum
  Protein: WP_081554217.1 - hypothetical protein - Chromobacterium haemolyticum

1.W.7.5.2  Uncharacterized protein of 485 aas
  Example: UP of Calditrichaeota bacterium (freshwater sediment metagenome)
  Protein: RQW07506.1 - hypothetical protein EH225_01710 - Calditrichaeota bacterium

1.W.7.5.3  Uncharacterized protein of 474 aas
  Example: UP of Candidatus Pacearchaeota archaeon (groundwater metagenome)
  Protein: OIO41903.1 - hypothetical protein AUJ63_04620 - Candidatus Pacearchaeota archaeon CG1_02_35_32

1.W.7.7.1  Uncharacterized protein of 470 aas
  Example: UP of Acidaminococcus fermentans
  Protein: WP_106788023.1 - hypothetical protein - Acidaminococcus fermentans

1.W.7.7.2  DUF4055 domain-containing protein [ of 465 aa
  Example: DUF4055 protein of Glaesserella parasuis
  Protein: MWQ87508.1 - DUF4055 domain-containing protein - Glaesserella parasuis

1.W.7.7.3  DUF4055 domain-containing protein of 492 aa
  Example: DUF4055 protein of Polyangium spumosum
  Protein: WP_153824994.1 - DUF4055 domain-containing protein - Polyangium spumosum - 1 TMS

1.W.7.7.4  Uncharacterized protein of 537 aas
  Example: UP of Planctomyces sp. SH-PL62
  Protein: WP_068413027.1 - hypothetical protein - Planctomyces sp. SH-PL62

1.W.7.7.5  Uncharacterized protein of 503 aas
  Example: UP of Cyanobium sp.
  Protein: GDX75969.1 - hypothetical protein LBMAG41_10450 - Cyanobium sp.

1.W.7.7.6  DUF4055 domain-containing protein of 479 aa
  Example: DUF4055 protein of Ensifer sojae
  Protein: WP_034858685.1 - DUF4055 domain-containing protein - Ensifer sojae

1.W.7.8.1  Uncharacterized protein of 584 aas
  Example: UP of Candidatus Pacearchaeota archaeon (marine metagenome)
  Protein: MAH44640.1 - hypothetical protein CMI37_02375 - Candidatus Pacearchaeota archaeon - 1 TMS

1.W.7.8.2  Uncharacterized protein of 591 aas
  Example: UP of Candidatus Pacearchaeota archaeon (marine metagenome)
  Protein: MAH46071.1 - hypothetical protein CMI37_09575 - Candidatus Pacearchaeota archaeon

1.W.7.8.3  DUF1073 domain-containing protein of 560 aa
  Example: DUF1073 protein of Xenorhabdus bovienii
  Protein: WP_038188212.1 - DUF1073 domain-containing protein - Xenorhabdus bovienii

1.W.7.8.4  Phage portal protein of 602 aa
  Example: PPP of Listeria monocytogenes
  Protein: WP_061399288.1 - phage portal protein - Listeria monocytogenes